Pclo (MGI:MGI:1349390)
GO-CAM causal activity model. Organism: Mus musculus.

Annotated activities:
- Pclo acts causally upstream of or within insulin secretion [PMID 12401793]
- Pclo acts causally upstream of or within cytoskeleton organization [PMID 10508862]
- Pclo acts causally upstream of or within regulation of exocytosis [PMID 12401793]
- Pclo has profilin binding [PMID 10508862]
- Pclo has protein binding; input Unc13a; occurs in brain [PMID 19812333]
- Pclo has protein binding; input Rims1; occurs in brain [PMID 19812333]
- Pclo has protein binding; input Bsn; occurs in brain [PMID 19812333]
- Pclo has protein binding; input Rapgef4 [PMID 12401793]
- Pclo has protein binding; input Casd1; occurs in brain [PMID 19812333]
- Pclo has protein binding; input Rims2 [PMID 12401793]
Other statements:
- Pclo (located in postsynaptic density) [PMID 17114649]
- Pclo (located in synapse) [PMID 19812333]